EC 4.1.2.47: (S)-hydroxynitrile lyase (BRENDA) (part 2 of 5)
Reaction: an aliphatic (S)-hydroxynitrile = cyanide + an aliphatic aldehyde or ketone

Zuegg, J.; Gruber, K.; Gugganig, M.; Wagner, U.G.; Kratky, C. Three-dimensional structures of enzyme-substrate complexes of the hydroxynitrile lyase from Hevea brasiliensis (1999), Protein Sci., 8, 1990-2000.
Organisms: Hevea brasiliensis
Protein: tropical rubber tree
Natural substrates and products: 2-hydroxy-2-methylpropanenitrile -> acetone + HCN (release of HCN serves as a defense against herbivores and microbial attack of the plant)
Substrates and products: 2-hydroxyisobutyronitrile -> HCN + acetone; mandelonitrile -> HCN + benzaldehyde (racemic)
Inhibitors (-): acetone; hexafluoroacetone; rhodanide (very strong competitive inhibitor); trichloracetaldehyde
Crystal structure: enzyme in complex with acetone, hexafluoroacetone, trichloroacetaldehyde or rhodanine, hanging-drop vapour diffusion method, space group C222(1)
Names used: Hb-HNL; HNL

Gruber, K. Elucidation of the mode of substrate binding to hydroxynitrile lyase from Hevea brasiliensis (2001), Proteins, 44, 26-31.
Organisms: Hevea brasiliensis
Protein: HNL (P52704)
Substrates and products: modeling of the complexes of the enzyme with its natural substrate acetone cyanohydrin as well as with the chiral compounds mandelonitrile and 2,3-dimethyl-2-hydroxybutyronitril. Enzymatic mechanism involves catalytic triad Ser80, His235, and Asp207 as a genertal acid/base
Application: synthesis (industrially relevant C-C-coupling reaction)
Names used: Hb-HNL

Froehlich, R.F.G.; Zabelinskaja-Mackova, A.A.; Fechter, M.H.; Griengl, H. Novel access to chiral 1,1'-disubstituted ferrocene derivatives via double stereoselective cyanohydrin synthesis exploiting the hydroxynitrile lyase from Hevea brasiliensis (2003), Tetrahedron, 14, 355-362.
Organisms: Hevea brasiliensis
Substrates and products: acetone cyanhydrin -> HCN + acetone; HCN + 1,1'-diformylferrocene -> (R,R)-1,1-bis(cyanohydroxymethyl)ferrocene; HCN + ferrocene aldehyde -> ?; HCN + formylferrocene -> (R)-(cyanohydroxymethyl)ferrocene; acetylferrocene and 1,1'-diacetylferrocene are not transformed with this enzyme
pH optimum: 4.8 (conversion of formylferrocene)
pH stability: 4.8 (still stable at this value)
Application: synthesis (production of chiral ferrocene derivatives as ligands in asymmetric catalysis, to bioelectrochemistry and development of new pharmaceuticals against malaria)
Names used: (S)-HbHNL; Hydroxynitrile lyase

Bianchi, P.; Roda, G.; Riva, S.; Danieli, B.; Zabelinskaja-Mackova, A.; Griengl, H. On the selectivity of oxynitrilases towards alpha-oxygenated aldehydes (2001), Tetrahedron, 57, 2213-2220.
Organisms: Hevea brasiliensis
Substrates and products: cyanide + (4R)-2,2-dimethyl-1,3-dioxolane-4-carbaldehyde -> (2S)-[(4R)-2,2-dimethyl-1,3-dioxolan-4-yl](hydroxy)ethanenitrile + (2R)-[(4R)-2,2-dimethyl-1,3-dioxolan-4-yl](hydroxy)ethanenitrile (product: the natural substrate benzaldehyde is stereoselectively converted to (R)-mandelonitrile. The non-natural substrate (4R)-2,2-dimethyl-1,3-dioxolane-4-carbaldehyde is converted to 47.1% (2S)-[(4R)-2,2-dimethyl-1,3-dioxolan-4-yl](hydroxy)ethanenitrile and 52.9% (2R)-[(4R)-2,2-dimethyl-1,3-dioxolan-4-yl](hydroxy)ethanenitrile); cyanide + (4R,5S)-2,2,5-trimethyl-1,3-dioxolane-4-carbaldehyde -> (2S)-hydroxy-[(4S,5S)-2,2,5-trimethyl-1,3-dioxolan-4-yl]ethanenitrile + (2R)-hydroxy-[(4S,5S)-2,2,5-trimethyl-1,3-dioxolan-4-yl]ethanenitrile (product: the natural substrate benzaldehyde is stereoselectively converted to (R)-mandelonitrile. The non-natural substrate (4R,5S)-2,2,5-trimethyl-1,3-dioxolane-4-carbaldehyde is converted to 48.1% (2S)-hydroxy-[(4S,5S)-2,2,5-trimethyl-1,3-dioxolan-4-yl]ethanenitrile and 51.9% (2R)-hydroxy-[(4S,5S)-2,2,5-trimethyl-1,3-dioxolan-4-yl]ethanenitrile); cyanide + (4R,5S)-2,2-dimethyl-5-phenyl-1,3-dioxolane-4-carbaldehyde -> (2S)-[(4S,5S)-2,2-dimethyl-5-phenyl-1,3-dioxolan-4-yl](hydroxy)ethanenitrile + (2R)-[(4S,5S)-2,2-dimethyl-5-phenyl-1,3-dioxolan-4-yl](hydroxy)ethanenitrile (product: the natural substrate benzaldehyde is stereoselectively converted to (R)-mandelonitrile. The non-natural substrate (4R,5S)-2,2-dimethyl-5-phenyl-1,3-dioxolane-4-carbaldehyde is converted to 52.7% (2S)-[(4S,5S)-2,2-dimethyl-5-phenyl-1,3-dioxolan-4-yl](hydroxy)ethanenitrile and 47.3% (2R)-[(4S,5S)-2,2-dimethyl-5-phenyl-1,3-dioxolan-4-yl](hydroxy)ethanenitrile); cyanide + (4S)-2,2-dimethyl-1,3-dioxolane-4-carbaldehyde -> (2S)-[(4S)-2,2-dimethyl-1,3-dioxolan-4-yl](hydroxy)ethanenitrile + (2R)-[(4S)-2,2-dimethyl-1,3-dioxolan-4-yl](hydroxy)ethanenitrile (product: the natural substrate benzaldehyde is stereoselectively converted to (R)-mandelonitrile. The non-natural substrate (4S)-2,2-dimethyl-1,3-dioxolane-4-carbaldehyde is converted to 34.9% (2S)-[(4S)-2,2-dimethyl-1,3-dioxolan-4-yl](hydroxy)ethanenitrile and 65.1% (2R)-[(4S)-2,2-dimethyl-1,3-dioxolan-4-yl](hydroxy)ethanenitrile); cyanide + (4S,5R)-2,2,5-trimethyl-1,3-dioxolane-4-carbaldehyde -> (2S)-hydroxy-[(4R,5R)-2,2,5-trimethyl-1,3-dioxolan-4-yl]ethanenitrile + (2R)-hydroxy-[(4R,5R)-2,2,5-trimethyl-1,3-dioxolan-4-yl]ethanenitrile (product: the natural substrate benzaldehyde is stereoselectively converted to (R)-mandelonitrile. The non-natural substrate (4S,5R)-2,2,5-trimethyl-1,3-dioxolane-4-carbaldehyde is converted to 35.1% (2S)-hydroxy-[(4R,5R)-2,2,5-trimethyl-1,3-dioxolan-4-yl]ethanenitrile and 64.9% (2R)-hydroxy-[(4R,5R)-2,2,5-trimethyl-1,3-dioxolan-4-yl]ethanenitrile); cyanide + (4S,5R)-2,2-dimethyl-5-phenyl-1,3-dioxolane-4-carbaldehyde -> (2S)-[(4R,5R)-2,2-dimethyl-5-phenyl-1,3-dioxolan-4-yl](hydroxy)ethanenitrile + (2R)-[(4R,5R)-2,2-dimethyl-5-phenyl-1,3-dioxolan-4-yl](hydroxy)ethanenitrile (product: the natural substrate benzaldehyde is stereoselectively converted to (R)-mandelonitrile. The non-natural substrate (4S,5R)-2,2-dimethyl-5-phenyl-1,3-dioxolane-4-carbaldehyde is converted to 49.9% (2S)-[(4R,5R)-2,2-dimethyl-5-phenyl-1,3-dioxolan-4-yl](hydroxy)ethanenitrile and 50.1% (2R)-[(4R,5R)-2,2-dimethyl-5-phenyl-1,3-dioxolan-4-yl](hydroxy)ethanenitrile); cyanide + 1,4-dioxaspiro[4.5]decane-2-carbaldehyde -> (S)-2-hydroxy-2-((R)-1,4-dioxaspiro[4.5]decan-2-yl)acetonitrile + (R)-2-hydroxy-2-((R)-1,4-dioxaspiro[4.5]decan-2-yl)acetonitrile + (S)-2-hydroxy-2-((S)-1,4-dioxaspiro[4.5]decan-2-yl)acetonitrile + (R)-2-hydroxy-2-((S)-1,4-dioxaspiro[4.5]decan-2-yl)acetonitrile (product: the natural substrate benzaldehyde is stereoselectively converted to (R)-mandelonitrile. The non-natural substrate 1,4-dioxaspiro[4.5]decane-2-carbaldehyde is converted to 16.9% (2S)-(2R)-1,4-dioxaspiro[4.5]dec-2-yl(hydroxy)ethanenitrile, 33.0% (2R)-(2R)-1,4-dioxaspiro[4.5]dec-2-yl(hydroxy)ethanenitrile, 18.3% (2S)-(2S)-1,4-dioxaspiro[4.5]dec-2-yl(hydroxy)ethanenitrile and 31.8% (2R)-(2S)-1,4-dioxaspiro[4.5]dec-2-yl(hydroxy)ethanenitrile)
Substrates and products: cyanide + tetrahydro-2H-pyran-2-carbaldehyde -> (2S)-hydroxy-[(2R)-tetrahydro-2H-pyran-2-yl]ethanenitrile + (2R)-hydroxy-[(2R)-tetrahydro-2H-pyran-2-yl]ethanenitrile + (2S)-hydroxy-[(2S)-tetrahydro-2H-pyran-2-yl]ethanenitrile + (2R)-hydroxy-[(2S)-tetrahydro-2H-pyran-2-yl]ethanenitrile (product: the natural substrate benzaldehyde is stereoselectively converted to (R)-mandelonitrile. The non-natural substrate tetrahydro-2H-pyran-2-carbaldehyde is converted to 5.4% (2S)-hydroxy-[(2R)-tetrahydro-2H-pyran-2-yl]ethanenitrile, 45.9% (2R)-hydroxy-[(2R)-tetrahydro-2H-pyran-2-yl]ethanenitrile, 3.9% (2S)-hydroxy[(2S)-tetrahydro-2H-pyran-2-yl]ethanenitrile and 44.9% (2R)-hydroxy[(2S)-tetrahydro-2H-pyran-2-yl]ethanenitrile); cyanide + tetrahydrofuran-2-carbaldehyde -> (2S)-hydroxy-[(2R)-tetrahydrofuran-2-yl]ethanenitrile + (2R)-hydroxy-[(2R)-tetrahydrofuran-2-yl]ethanenitrile + (2S)-hydroxy-[(2S)-tetrahydrofuran-2-yl]ethanenitrile + (2R)-hydroxy-[(2S)-tetrahydrofuran-2-yl]ethanenitrile (product: the natural substrate benzaldehyde is stereoselectively converted to (R)-mandelonitrile. The non-natural substrate tetrahydrofuran-2-carbaldehyde is converted to 17.1% (2S)-hydroxy-[(2R)-tetrahydrofuran-2-yl]ethanenitrile, 32.9% (2R)-hydroxy-[(2R)-tetrahydrofuran-2-yl]ethanenitrile, 18.9% (2S)-hydroxy[(2S)-tetrahydrofuran-2-yl]ethanenitrile and 31.1% (2R)-hydroxy[(2S)-tetrahydrofuran-2-yl]ethanenitrile)
Names used: HbHNL; Oxynitrilase

Avi, M.; Fechter, M.J.; Gruber, K.; Belaj, F.; Pöchlauer, P.; Griengl, H. Hydroxynitrile lyase catalysed synthesis of heterocyclic (R)- and (S)-cyanohydrins (2004), Tetrahedron, 60, 10411-10418.
Organisms: Hevea brasiliensis
Substrates and products: HCN + 2-methyldihydrofuran -> 3-hydroxy-2-methyltetrahydrofuran-3-carbonitrile (analysis of diastereomeric distribution of the products, depending on different reaction conditions such as pH, reaction time, and solvent properties); HCN + 2-methyldihydrothiophen-3(2H)-one -> 3-hydroxy-2-methyltetrahydrothiophen-3-carbonitrile (analysis of diastereomeric distribution of the products, depending on different reaction conditions such as pH, reaction time, and solvent properties); HCN + tetrahydro-2H-3-pyranone -> (3R)-3-hydroxytetrahydro-2H-pyran-3-carbonitrile (product: enantiomeric excess at pH 4.75 is 48.3%); HCN + tetrahydro-3-furanone -> (3R)-3-hydroxytetrahydrofuran-3-carbonitrile (product: 81% enantiomeric excess)

Roos, J.; Effenberger, F. Hydroxynitrile lyase catalyzed enantioselective HCN addition to O-protected alpha-hydroxyaldehydes (1999), Tetrahedron Asymmetry, 10, 2817-2828.
Organisms: Manihot esculenta
Substrates and products: HCN + 2-allyloxybutanal -> 3-allyloxy-2-hydroxypentanenitrile; HCN + 2-allyloxyheptanal -> (2R,3RS)-3-allyloxy-2-hydroxyoctanenitrile; HCN + 2-allyloxyhexanal -> (2R,3RS)-3-allyloxy-2-hydroxyheptanenitrile; HCN + 2-allyloxypentanal -> (2R,3RS)-3-allyloxy-2-hydroxyhexanenitrile; HCN + 2-allyloxypropanal -> 3-allyloxy-2-hydroxybutanenitrile; HCN + 2-benzyloxypropanal -> 3-benzyloxy-2-hydroxybutanenitrile; HCN + 2-methoxymethoxypropanal -> 3-methoxymethoxy-2-hydroxybutanenitrile; HCN + 2-methylallyloxyacetaldehyde -> 3-(2-methylallyloxy)-2-hydroxypropionitrile; HCN + allyloxy-2-hydroxypropionitrile -> 3-allyloxy-2-hydroxypropionitrile; HCN + benzyloxyacetaldehyde -> 3-benzyloxy-2-hydroxypropionitrile; HCN + methoxymethoxyacetaldehyde -> 2-hydroxy-3-methoxymethoxypropionitrile
Names used: Hydroxynitrile lyase

Griengl, H.; Schwab, H.; Fechter, M. The synthesis of chiral cyanohydrins by oxynitrilases (2000), Trends Biotechnol., 18, 252-256.
Organisms: Hevea brasiliensis, Manihot esculenta
Protein: cassava, Crantz [Manihot esculenta]
Substrates and products: HCN + (2E)-oct-2-enal -> (2S,3E)-2-hydroxynon-3-enenitrile [Hevea brasiliensis]; HCN + 3-furaldehyde -> (2R)-3-furyl(hydroxy)acetonitrile [Manihot esculenta]; HCN + 3-phenoxybenzaldehyde -> (2S)-hydroxy(3-phenoxyphenyl)acetonitrile [Hevea brasiliensis]; HCN + cyclohexanecarbaldehyde -> (2R)-cyclohexyl(hydroxy)acetonitrile [Hevea brasiliensis]; HCN + phenylacetaldehyde -> (2R)-2-hydroxy-3-phenylpropanenitrile [Hevea brasiliensis]
Cloning: full-length cDNA functinal expressed in Escherichia coli, Pichia pastoris and Saccharomyces cerevisiae [Hevea brasiliensis]
Application: agriculture (enantiomerically pure cyanohydrins produced by enzyme-catalyzed synthesis are important synthetic intermediates for agrochemicals) [Hevea brasiliensis, Manihot esculenta]; pharmacology (enantiomerically pure cyanohydrins produced by enzyme-catalyzed synthesis are important synthetic intermediates for pharmaceuticals) [Hevea brasiliensis, Manihot esculenta]
Names used: alpha-Hydroxynitrile lyase [Manihot esculenta]; HNL [Hevea brasiliensis, Manihot esculenta]; Hydroxynitrile lyase [Hevea brasiliensis, Manihot esculenta]; Oxynitrilase [Hevea brasiliensis, Manihot esculenta]

Geyer, R.; Kartnig, T.; Griengl, H.; Steiner, W. Influence of flavonoids on the stability of an (S)-hydroxynitrile lyase from Hevea brasiliensis (2001), Food Technol. Biotechnol., 39, 161-167.
Organisms: Hevea brasiliensis
pH stability: 5 unstable below. Fivefold increase in half-life under optimal conditions by Venoruton and monohydroxyethylrutoside. 50% increase in half-life by 5-20 ng/ml rutin and 1.5-6 ng/ml by hyperoside
Oxidation stability: unstable below pH 5, fivefold increase in half-life under optimal conditions by Venoruton and monohydroxyethylrutoside, 50% increase in half-life by 5-20 ng/ml rutin and 1.5-6 ng/ml by hyperoside
Application: synthesis catalyzes the industrially interesting formation of (S)-cyanohydrins from aldehydes or ketones and HCN
Names used: (S)-Hydroxynitrile lyase
Organism: rubber tree
pH Optimum: to reduce chemical background reaction, pH-values below 5 are necessary

Xu, R.; Zong, M.H.; Liu, Y.Y.; He, J.; Zhang, Y.Y.; Lou, W.Y. Enzymatic enantioselective transcyanation of silicon-containing aliphatic ketone with (S)-hydroxynitrile lyase from Manihot esculenta (2004), Appl. Microbiol. Biotechnol., 66, 27-33.
Organisms: Manihot esculenta
Substrates and products: 3,3-dimethyl-2-butanone + acetone cyanohydrin -> (S)-2-hydroxy-2-methyl-3,3-dimethyl-butyronitrile (transcyanation); acetyltrimethylsilane + acetone cyanohydrin -> (S)-2-trimethylsilyl-2-hydroxyl-propionitrile + acetone (transcyanation)
KM: 61.5 mM for acetyltrimethylsilane (pH 5.4, 40°C); 161.5 mM for 3,3-dimethyl-2-butanone (pH 5.4, 40°C)
Names used: MeHNL

Lou, W.Y.; Xu, R.; Zong, M.H. Hydroxynitrile lyase catalysis in ionic liquid-containing systems (2005), Biotechnol. Lett., 27, 1387-1390.
Organisms: Manihot esculenta
Substrates and products: (S)-mandelonitrile -> HCN + benzaldehyde
Activators (+): cleavage of mandelonitrile proceeds more rapidly in monophasic aqueous media containing 1-propyl-3-methylimidazolium tetrahydroborate than in media containing acetonitrile or tetrahydrofuran
Inhibitors (-): 1-butyl-3-methylimidazolium tetrahydroborate (2-6% v/v, inactivates); 1-hexyl-3-methylimidazolium tetrahydroborate (2-6% v/v, inactivates); 1-pentyl-3-methylimidazolium tetrahydroborate (2-6% v/v, inactivates); 1-propyl-3-methylimidazolium tetrahydroborate (2-6% v/v, inactivates)
Thermal stability: the enzyme is much more thermostable in 1-propyl-3-methylimidazolium tetrahydroborate than in acetonitrile or tetrahydrofuran
Names used: MeHNL

Bühler, H.; Miehlich, B.; Effenberger, F. Inversion of stereoselectivity by applying mutants of the hydroxynitrile lyase from Manihot esculenta (2005), ChemBioChem, 6, 711-717.
Organisms: Manihot esculenta
Substrates and products: HCN + rac-2-methyl-3-phenylpropionaldehyde -> (2S,3R)-2-hydroxy-3-methyl-4-phenylbutyronitrile (product: wild-type and mutant enzymes Y128Y, W128L, W128C, W128A are (S)-selective); HCN + rac-2-phenylbutyraldehyde -> 2-hydroxy-3-phenylpentanenitrile (product: diastereomer composition. (2R,3R): 0.5% (wild-type), 0.7% (mutant W128Y), 0.8% (mutant W128L), 0.4% (mutant W128L), 0.6% (mutant W128C), 0% (mutant W128A). (2R,3S): 4.5% (wild-type), 4.6% (mutant W128Y), 24.3% (mutant W128L), 23.4% (mutant W128C), 34.1% (mutant W128A), 35.5% (mutant W128V). (2S,3S): 45.8% (wild-type), 45.6% (mutant W128Y), 25.1% (mutant W128L), 26.1% (mutant W128C), 15.0% (mutant W128A), 13.7% (mutant W128V). (2S,3R): 49.2% (wild-type), 49.1% (mutant W128Y), 49.8% (mutant W128L), 50.1% (mutant W128C), 50.3% (mutant W128A), 50.8% (mutant W128V)); HCN + rac-2-phenylpropionaldehyde -> 2-hydroxy-3-phenylbutyronitrile (product: diastereomer composition. (2R,3R): 0.1% (wild-type), 0.2% (mutant W128Y), 0.3% (mutant W128L), 0.5% (mutant W128C), 1% (mutant W128A). (2R,3S): 5.2% (wild-type), 24.4% (mutant W128Y), 37.5% (mutant W128L), 43.4% (mutant W128C), 46.2% mutant (W128A). (2S,3S): 44.4% (wild-type), 25.4% (mutant W128Y), 12.2% (mutant W128C), 6.1% (mutant W128L), 3.4% (mutant W128A). (2S,3R): 50.3% (wild-type), 50.2% (mutant W128Y), 50.0% (mutant W128L), 50.0% (mutant W128C), 49.4% (mutant W128A)); HCN + rac-3-phenylbutyraldehyde -> (2S,3R)-2-hydroxy-4-phenylpentanenitrile (product: wild-type and mutant enzymes Y128Y, W128L, W128C, W128A are (S)-selective)
Variants: W128A (mutant enzyme is (S)-selective as the wild-type enzyme); W128C (mutant enzyme is (S)-selective as the wild-type enzyme); W128L (mutant enzyme is (S)-selective as the wild-type enzyme); W128Y (mutant enzyme is (S)-selective as the wild-type enzyme)

Gruber, K.; Gartler, G.; Krammer, B.; Schwab, H.; Kratky, C. Reaction mechanism of hydroxynitrile lyases of the alpha/beta-hydrolase superfamily: The three-dimensional structure of the transient enzyme-substrate complex certifies the crucial role of LYS236 (2004), J. Biol. Chem., 279, 20501-20510.
Organisms: Hevea brasiliensis
Protein: HNL (P52704)
Variants: C81A (about 20% of wild-type activity); C81S (3% of wild-type activity); E79A (1% of wild-type activity); H235A (no activity); K236L (inactive mutant protein, three-dimensional structure is similar to wild-type enzyme); K236R (0.15% of wild-type activity); P207A (no expression); S80A (no activity); T11A (2% of wild-type activity)
Crystal structure: hanging drop vapor diffusion method, freeze-quench method to prepare crystals of the complex of the enzyme with acetone cyanohydrin, complex of mutant K236L enzyme with acetone, structure of the K236L with acetone cyanohydrin-acetone cyanohydrin shows the substrate in a different orientation from the wild-type complex
Cloning: expression of mutant K236L in Pichia pastoris
Purification: mutant K236L, recombinant
Names used: HbHNL

Yeow, Y.L.; Leong, Y.K.; Cheah, M.Y.; Dang, H.D.; Law, C.K. Cleaving of S-mandelonitrile catalyzed by S-hydroxynitrile lyase from Hevea brasiliensis--a kinetic investigation based on the rate curve method (2004), J. Biotechnol., 111, 31-39.
Organisms: Hevea brasiliensis
Protein: HNL (P52704)
Substrates and products: (S)-mandelonitrile <=> cyanide + benzaldehyde (the enzymatic reversible conversion of (S)-mandelonitrile to HCN and benzaldehyde can be adequately described by a three-step, reversible-ordered Uni–Bi reaction scheme)
KM: a kinetic investigation based on the rate curve method
Names used: S-hydroxynitrile lyase

Siritunga, D.; Arias-Garzon, D.; White, W.; Sayre, R.T. Over-expression of hydroxynitrile lyase in transgenic cassava roots accelerates cyanogenesis and food detoxification (2004), Plant Biotechnol. J., 2, 37-43.
Organisms: Manihot esculenta
Source tissue: root (low expression)
Cloning: overexpression of the enzyme in transgenic Manihot esculenta plants under the control of a double 35S CaMV promoter. Enzyme activity increases more than 2fold in leaves 13fold in roots of transgenic plants relative to wild-type plants. Elevated levels of hydroxynitrile lyase levels are correlated with substantially reduced acetone cyanohydrin levels and increased cyanide volatilization in processed or homogenized roots. Unlike acyanogenic cassava, transgenic plants overexpressing the enzyme in root retain herbivore deterrence of cyanogens while providing a safer food product (cyanide toxicity)

Gaisberger, R.P.; Fechter, M.H.; Griengl, H. The first hydroxynitrile lyase catalysed cyanohydrin formation in ionic liquids (2004), Tetrahedron, 15, 2959-2963.
Organisms: Hevea brasiliensis
Substrates and products: HCN + benzaldehyde -> (S)-mandelonitrile (reaction in a two phase solvent system aqueous buffer and ionic liquid. Compared to the use of organic solvents as the nonaqueous phase, the reaction rate is significantly increased whereas the enantioselectivity remains good); HCN + decanal -> (S)-2-hydroxyundecanenitrile (reaction in a two phase solvent system aqueous buffer and ionic liquid. Compared to the use of organic solvents as the nonaqueous phase, the reaction rate is significantly increased whereas the enantioselectivity remains good); HCN + dodecanal -> (S)-2-hydroxytridecanenitrile (reaction in a two phase solvent system aqueous buffer and ionic liquid. Compared to the use of organic solvents as the nonaqueous phase, the reaction rate is significantly increased whereas the enantioselectivity remains good); HCN + undecanal -> (S)-2-hydroxydodecanenitrile (reaction in a two phase solvent system aqueous buffer and ionic liquid. Compared to the use of organic solvents as the nonaqueous phase, the reaction rate is significantly increased whereas the enantioselectivity remains good)
Activators (+): reaction in a two phase solvent system aqueous buffer and ionic liquid. Compared to the use of organic solvents as the nonaqueous phase, the reaction rate is significantly increased whereas the enantioselectivity remained good

Veum, L.; Hanefeld, U.; Pierre, A. The first encapsulation of hydroxynitrile lyase from Hevea brasiliensis in a sol-gel matrix (2004), Tetrahedron, 60, 10419-10425.
Organisms: Hevea brasiliensis
Substrates and products: HCN + benzaldehyde -> (S)-mandelonitrile (enzyme encapsulated in sol-gel matrix); HCN + furaldehyde -> (2R)-furan-2-yl(hydroxy)ethanenitrile (enzyme encapsulated in sol-gel matrix); HCN + hexanal -> (S)-2-hydroxyoctanenitrile (enzyme encapsulated in sol-gel matrix); HCN + m-phenoxybenzaldehyde -> (S)-hydroxy-(3-phenoxy-phenyl)acetonitrile (enzyme encapsulated in sol-gel matrix); HCN + methyl isopropyl ketone -> (S)-2-hydroxy-2,3-dimethylbutanenitrile (enzyme encapsulated in sol-gel matrix)
Names used: (S)-Hydroxynitrile lyase; HbHNL; Hydroxynitrile lyase

Cabirol, F.L.; Hanefeld, U.; Sheldon, R.A. Immobilized hydroxynitrile lyases for enantioselective synthesis of cyanohydrins: sol-gels and cross-linked enzyme aggregates (2006), Adv. Synth. Catal., 348, 1645-1654.
Organisms: Hevea brasiliensis
Protein: precipitated hydroxynitrile lyase, comparison of free, cross-linked enzyme aggregate (CLEA) and immobilized in sol-gel (aqua gel)
Substrates and products: 2-furaldehyde cyanohydrin <=> 2-furaldehyde + HCN (aqua gel, 30 min, conversion ratio: 89%, enantiomeric excess: 94%); 2-furaldehyde cyanohydrin <=> 2-furaldehyde + HCN (free enzyme, 30 min, conversion ratio: 89%,enantiomeric excess: 94%); hexanal cyanohydrin <=> hexanal + HCN (aqua gel, 2 h, conversion ratio: 92%, enantiomeric excess: 94%); hexanal cyanohydrin <=> hexanal + HCN (free enzyme, 4 h, conversion ratio: 91%,enantiomeric excess: 94%); m-phenoxybenzaldehyde cyanohydrin <=> m-phenoxybenzaldehyde + HCN (aqua gel, 72 h, conversion ratio: 92%, enantiomeric excess: 98%); m-phenoxybenzaldehyde cyanohydrin <=> m-phenoxybenzaldehyde + HCN (free enzyme, 72 h, conversion ratio: 45%,enantiomeric excess: 82%); mandelonitrile <=> benzaldehyde + HCN (aqua gel, 0.5 h, conversion ratio: 97%, enantiomeric excess: 99%); mandelonitrile <=> benzaldehyde + HCN (CLEA, 72 h, conversion ratio: 55%, enantiomeric excess: 67%); mandelonitrile <=> benzaldehyde + HCN (free enzyme, 4 h, conversion ratio: 97%,enantiomeric excess: 97%)
Purification: preparation of a cross-linked enzyme aggregate (CLEA) from hydroxynitrile lyase from Hevea brasiliensis, precipitated hydroxynitrile lyase, comparison of free, cross-linked enzyme aggregate (CLEA) and immobilized in sol-gel (aqua gel)
Names used: (S)-HbHNL; HbHNL; Hydroxynitrile lyase; Oxynitrilase

Purkarthofer, T.; Skranc, W.; Schuster, C.; Griengl, H. Potential and capabilities of hydroxynitrile lyases as biocatalysts in the chemical industry (2007), Appl. Microbiol. Biotechnol., 76, 309-320.
Organisms: Hevea brasiliensis
Natural substrates and products: 2-hydroxy-2-methylpropanenitrile <=> acetone + HCN
Substrates and products: (1S)-1-furan-2-yl-2-nitroethanol <=> furan-2-carbaldehyde + CH3NO2 (enantiomeric excess: ~90%, yield: 60-70%); (1S)-2-nitro-1-(4-nitrophenyl)ethanol <=> 4-nitrobenzaldehyde + CH3NO2 (enantiomeric excess: ~90%, yield: 60-70%); (1S)-2-nitro-1-phenylethanol <=> benzaldehyde + CH3NO2 (enantiomeric excess: ~90%, yield: 60-70%); (1S,2R)-2-nitro-1-phenyl-propanol <=> benzaldehyde + C2H5NO2 (4 diastereomers, enantiomeric excess: 95%, yield: 67%); (2S)-1-nitrooctan-2-ol <=> heptanal + CH3NO2 (enantiomeric excess: ~90%, yield: 60-70%); (R)-2-(2-furyl)-2-hydroxyacetonitrile <=> furan-2-carbaldehyde + HCN (enantiomeric excess: > 99%, yield: 90%); (S)-3-phenoxybenzaldehyde cyanohydrin <=> m-phenoxybenzaldyhyde + HCN (enantiomeric excess: > 98.5%, yield: 95.5%, used for insecticide synthesis); (S)-mandelonitrile <=> benzaldehyde + HCN (enantiomeric excess: > 99%, yield: 90%); 3-[(1S)-1-hydroxy-2-nitroethyl]phenol <=> 3-hydroxybenzaldehyde + CH3NO2 (enantiomeric excess: ~90%, yield: 60-70%)
Crystal structure: three-dimensional structure analysis, catalytic triad consisting of serine, histidine and aspartic acid
Cloning: cloned and produced by heterologous expression in different microbial hosts
Application: drug development (industrial processes)
Names used: HbHNL; HNL; Hydroxynitrile lyase

Krammer, B.; Rumbold, K.; Tschemmernegg, M.; Poechlauer, P.; Schwab, H. A novel screening assay for hydroxynitrile lyases suitable for high-throughput screening (2007), J. Biotechnol., 129, 151-161.
Organisms: Hevea brasiliensis
Protein: HNL (P52704) (recombinantly expressed in Escherichia coli)
Substrates and products: (2S)-hydroxy(3-phenoxyphenyl)ethanenitrile <=> cyanide + 3-phenoxybenzaldehyde; (S)-mandelonitrile -> cyanide + benzaldehyde
Specific activity: screening assay for hydroxynitrile lyases and its application in high-throughput screening of Escherichia coli mutant libraries, semi-quantitative test where the rate of colour formation corresponds to the particular enzyme activity of the sample
Names used: HbHNL

Rustler, S.; Motejadded, H.; Altenbuchner, J.; Stolz, A. Simultaneous expression of an arylacetonitrilase from Pseudomonas fluorescens and a (S)-oxynitrilase from Manihot esculenta in Pichia pastoris for the synthesis of (S)-mandelic acid (2008), Appl. Microbiol. Biotechnol., 80, 87-97.
Organisms: Manihot esculenta
Substrates and products: cyanide + benzaldehyde -> (S)-mandelonitrile
pH optimum: 5
pH range: 3-7
Cloning: recombinant Pichia pastoris strains are constructed which simultaneously expressed the (S)-oxynitrilase of Manihot esculenta and the arylacetonitrilase of Pseudomonas fluorescens EBC191 each under the control of individual AOX1 promoters in order to obtain a whole cell catalyst for the synthesis of (S)-mandelic acid from benzaldehyde and cyanide production of optically active cyanohydrin compounds
Application: synthesis (recombinant Pichia pastoris strains are constructed which simultaneously express the (S)-oxynitrilase of Manihot esculenta and the arylacetonitrilase of Pseudomonas fluorescens EBC191 each under the control of individual AOX1 promoters in order to obtain a whole cell catalyst for the synthesis of (S)-mandelic acid from benzaldehyde and cyanideproduction of optically active cyanohydrin compounds)
Names used: (S)-Oxynitrilase

von Langermann, J.; Guterl, J.K.; Pohl, M.; Wajant, H.; Kragl, U. Hydroxynitrile lyase catalyzed cyanohydrin synthesis at high pH-values (2008), Bioprocess Biosyst. Eng., 31, 155-161.
Organisms: Manihot esculenta
Protein: HNL (P52705)
Substrates and products: (S)-mandelonitrile -> cyanide + benzaldehyde; 2-hydroxy-2-methylpropanenitrile -> cyanide + acetone; cyanide + 3-phenoxybenzaldehyde <=> (S)-3-phenoxybenzaldehyde cyanohydrin (reaction in a high-pH two-phase system; product: 97% enantiomeric excess)
Variants: W128A (although the variant W128A shows a higher activity with respect to (S)-3-phenoxy-benzaldehyde cyanohydrin, the enantioselectivity is reduced to 85%, compared to 97% of wild-type enzyme)
pH optimum: 5.5 (cleavage of mandelonitrile, cleavage of 2-hydroxy-2-methylpropanenitrile); 8 (synthesis of (S)-3-phenoxybenzaldehyde cyanohydrin)
pH stability: 3 (half-life: 47 h); 4 (half-life: 84 h); 5-8 (half-life: above 100 h)
Purification: wild-type and W128A mutant partially purified
Application: synthesis (synthesis of enantiopure (S)-3-phenoxybenzaldehyde cyanohydrin (a useful intermediate in the pyrethroid synthesis) by applying a high pH two-phase system to reduce nonenzymatic reaction)
Names used: (S)-selective hydroxynitrile lyase; MeHNL

Semba, H.; Dobashi, Y.; Matsui, T. Expression of hydroxynitrile lyase from Manihot esculenta in yeast and its application in (S)-mandelonitrile production using an immobilized enzyme reactor (2008), Biosci. Biotechnol. Biochem., 72, 1457-1463.
Organisms: Manihot esculenta
Protein: HNL (P52705)
Substrates and products: cyanide + benzaldehyde -> (S)-mandelonitrile (concentrations of benzaldehyde higher than 1 M result in decreased enantioselectivity due to nonenzymatic formation of racemic mandelonitrile due to an excess of benzaldehyde and cyanide)
Source tissue: leaf
pH optimum: 5.5 (immobilized enzyme)
Stability: the immobilized enzyme is successfully used for more than 20 repeated batches with no loss of conversion rate or enantioselectivity
Cloning: high expression in a multi-auxotrophic mutant of Saccharomyces cerevisiae
Application: synthesis ((S)-mandelonitrile production on a commercial scale)
Names used: (S)-cyanohydrin producing hydroxynitrile lyase; Hydroxynitrile lyase; MeHNL

Koch, K.; van den Berg, R.J.; Nieuwland, P.J.; Wijtmans, R.; Wubbolts, M.G.; Schoemaker, H.E.; Rutjes, F.P.; van Hest, J.C. Enzymatic synthesis of optically pure cyanohydrins in microchannels using a crude cell lysate (2008), Chem. Eng. J., 135, S89-S92.
Organisms: Hevea brasiliensis
Substrates and products: cyanide + 3-phenylpropanal -> (2S)-2-hydroxy-4-phenylbutanenitrile; cyanide + 4-methoxybenzaldehyde -> (2S)-4-methoxymandelonitrile; cyanide + benzaldehyde -> (S)-mandelonitrile; cyanide + thiophene-2-carbaldehyde -> (2S)-hydroxy(thiophen-2-yl)ethanenitrile
Source tissue: cell lysate
Cloning: expressed in the yeast strain Pichia pastoris
Application: synthesis (crude cell lysate containing a hydroxynitrile lyase can be used for the enantioselective synthesis of several cyanohydrins in a microchannel. These enzymatic reactions show a high initial reaction rate and enantioselectivity, which in a batchwise process can only be achieved by vigorous stirring)
Names used: (S)-HbHNL; (S)-selective hydroxynitrile lyase; Hydroxynitrile lyase

Avi, M.; Wiedner, R.M.; Griengl, H.; Schwab, H. Improvement of a stereoselective biocatalytic synthesis by substrate and enzyme engineering: 2-hydroxy-(4-oxocyclohexyl)acetonitrile as the model (2008), Chemistry, 14, 11415-11422.
Organisms: Hevea brasiliensis
Protein: HNL (P52704)
Substrates and products: cyanide + 4-methoxycyclohex-3-ene-1-carbaldehyde <=> (2S)-hydroxy[4-(methoxy)cyclohex-3-en-1-yl]ethanenitrile; cyanide + 4-oxocyclohexanecarbaldehyde <=> (2S)-hydroxy(4-oxocyclohexyl)ethanenitrile; cyanide + 4-[(trimethylsilyl)oxy]cyclohex-3-ene-1-carbaldehyde <=> (2S)-hydroxy[4-((trimethylsilyl)oxy)cyclohex-3-en-1-yl]ethanenitrile
Variants: H103L/W128A (increased activity with the substrate (2S)-hydroxy[4-(methoxy)cyclohex-3-en-1-yl]ethanenitrile compared to the starting clone W128A); W128A (higher conversion and better selectivity than wild-type enzyme with the substrate 4-methoxycyclohex-3-ene-1-carbaldehyde); W128A (lower conversion and lower selectivity than wild-type enzyme with the substrate 4-methoxycyclohex-3-ene-1-carbaldehyde); W128A/I219V (very weak activity in cleavage reaction with (2S)-hydroxy[4-(methoxy)cyclohex-3-en-1-yl]ethanenitrile); W128A/K147R (very weak activity in cleavage reaction with (2S)-hydroxy[4-(methoxy)cyclohex-3-en-1-yl]ethanenitrile); W128A/P187L (no activity in cleavage reaction with (2S)-hydroxy[4-(methoxy)cyclohex-3-en-1-yl]ethanenitrile); W128A/Q215H (slightly increased activity with the substrate (2S)-hydroxy[4-(methoxy)cyclohex-3-en-1-yl]ethanenitrile compared to the starting clone W128A)
Cloning: expressed in Escherichia coli
Names used: HbHNL; Hydroxynitrile lyase; Oxynitrilase

Schmidt, A.; Gruber, K.; Kratky, C.; Lamzin, V.S. Atomic resolution crystal structures and quantum chemistry meet to reveal subtleties of hydroxynitrile lyase catalysis (2008), J. Biol. Chem., 283, 21827-21836.
Organisms: Hevea brasiliensis
Protein: HNL (P52704)
Inhibitors (-): thiocyanate
Crystal structure: hanging drop vapor diffusion. crystal structures of hydroxynitrile lyase: one native and three complexes with acetone, isopropyl alcohol, and thiocyanate
Names used: Hydroxynitrile lyase